Regeneration of duckweed (Lemna turonifera) involves genetic molecular regulation and cyclohexane release
Regeneration of duckweed (Lemna turonifera) involves genetic molecular regulation and cyclohexane release. Lin Yang, et al. PLoS One. 2022;17(1):e0254265. PMC8735602, F3

a The comparison of auxin metabolism between regenerating callus and callus is related to auxin signal transduction pathway. Transport inhibitor response 1 (TIR1), stem cell factor (SCF), auxin response factor (ARF), auxin-responsive protein IAA (AUX/IAA), Gretchen Hagen 3 (GH3), small auxin-up RNA (SAUR), Ethylene-responsive factor 3 (ERF3), Wuschel-related homeobox 11 (WOX11), adventitious roots (ARs), lateral roots (LRs), root hairs (RHs), zinc finger protein (ZFP), cytochrome P450 (CYP2). b Comparing regenerating callus and callus the cytokinin metabolic response and cytokinin signal transduction pathway. Cytokinin receptor 1 (CRE1), cytokinin independent 1 (CKI1), Histidine phosphate transfer protein (AHP), type-A Arabidopsis response regulators (A-ARRs), type-B Arabidopsis response regulators (B-ARR).
